Organism: Aspergillus nidulans (strain FGSC A4 / ATCC 38163 / CBS 112.46 / NRRL 194 / M139) (Emericella nidulans)

Sub-pathway: S-methyl-5-thio-alpha-D-ribose 1-phosphate from S-methyl-5'-thioadenosine (phosphorylase route)
Step 1 of 1: S-methyl-5'-thioadenosine phosphorylase, gene AN10230, UniProt C8VP37, EC 2.4.2.28
  S-methyl-5'-thioadenosine + phosphate => 5-(methylsulfanyl)-alpha-D-ribose 1-phosphate + adenine [RHEA:11852]
  Location: Cytoplasm. Nucleus
  Evidence for the pathway: by sequence model

Sub-pathway: L-methionine from S-methyl-5-thio-alpha-D-ribose 1-phosphate
Step 1 of 6: Methylthioribose-1-phosphate isomerase, gene mri1, UniProt Q5B590, EC 5.3.1.23
  5-(methylsulfanyl)-alpha-D-ribose 1-phosphate = 5-(methylsulfanyl)-D-ribulose 1-phosphate [RHEA:19989]
  Location: Cytoplasm. Nucleus
  Evidence for the pathway: by sequence model
Step 2 of 6: Methylthioribulose-1-phosphate dehydratase, gene mde1, UniProt Q5B787, EC 4.2.1.109
  5-(methylsulfanyl)-D-ribulose 1-phosphate = 5-methylsulfanyl-2,3-dioxopentyl phosphate + H2O [RHEA:15549]
  Cofactors: Zn(2+)
  Location: Cytoplasm
  Evidence for the pathway: by sequence model
Step 5 of 6: Acireductone dioxygenase, gene adi1, UniProt Q5AQA3, EC 1.13.11.54, 1.13.11.53
  1,2-dihydroxy-5-(methylsulfanyl)pent-1-en-3-one + O2 = 4-methylsulfanyl-2-oxobutanoate + formate + 2 H(+) [RHEA:24504]
  1,2-dihydroxy-5-(methylsulfanyl)pent-1-en-3-one + O2 = 3-(methylsulfanyl)propanoate + CO + formate + 2 H(+) [RHEA:14161]
  Cofactors: Fe(2+), Ni(2+)
  Location: Cytoplasm. Nucleus
  Evidence for the pathway: by sequence model

Pathway: L-methionine biosynthesis via salvage pathway (amino-acid biosynthesis) in Aspergillus nidulans (strain FGSC A4 / ATCC 38163 / CBS 112.46 / NRRL 194 / M139) (Emericella nidulans).
